Overview of cellular metabolism
Metabolic remodeling during the loss and acquisition of pluripotency. Julie Mathieu, et al. Development. 2017 Feb 15;144(4):541-551. PMC5312031, F1

Overview of cellular metabolism. The major cellular metabolic pathways (indicated in red): glycolysis, pentose phosphate pathway, β-oxidation, TCA cycle and oxidative phosphorylation (OxPHOS). Each of these pathways produces metabolites that are required to fuel cell growth via the production of energy (ATP), nucleotides, lipids, amino acids and fatty acids (indicated in green). The most efficient pathway for the production of energy is OxPHOS, which produces significantly more ATP than glycolysis. Despite this difference, glycolysis is the main energy-producing pathway favored by pluripotent stem cells. ADP, adenosine diphosphate; ATP, adenosine triphosphate; ATPase, ATP synthase; ETC, electron transport chain; F6P, fructose 6 phosphate; G6P, glucose 6 phosphate; ROS, reactive oxygen species; TCA, tricarboxylic acid.

Candidate Homo sapiens genes, from OCR of the figure and alias matching: WDTC1
